EC 3.4.21.73: u-plasminogen activator

Other names: cellular plasminogen activator; urinary plasminogen activator; urokinase
Class: Hydrolases (EC 3.-.-.-) > Acting on peptide bonds (peptidases) (EC 3.4.-.-) > Serine endopeptidases (EC 3.4.21.-)
Reaction catalysed:
- Specific cleavage of Arg-|-Val bond in plasminogen to form plasmin
Comments:
- Formed from the inactive precursor by action of plasmin or plasma kallikrein.
- Differs in structure from EC 3.4.21.68, and does not bind to fibrin.
- Belongs to peptidase family S1.
- Formerly EC 3.4.21.31 and EC 3.4.99.26.

Swiss-Prot proteins (9 in 9 organisms):
- Bos taurus (Bovine): PLAU (Q05589)
- Gallus gallus (Chicken): PLAU (P15120)
- Homo sapiens (Human): PLAU (P00749)
- Mus musculus (Mouse): Plau (P06869)
- Oryctolagus cuniculus (Rabbit): PLAU (Q8MHY7)
- Papio cynocephalus (Yellow baboon): PLAU (P16227)
- Pongo abelii (Sumatran orangutan) (Pongo pygmaeus abelii): PLAU (Q5RF29)
- Rattus norvegicus (Rat): Plau (P29598)
- Sus scrofa (Pig): PLAU (P04185)
